Interactions between the gut microbiome and ferroptosis in degenerative diseases
Interactions between the gut microbiome and ferroptosis in degenerative diseases: Novel mechanisms and potential therapeutic strategies. Yue Chen, et al. Acta Pharm Sin B. 2026 May;16(5). PMC13198246, F1

The interactions between the gut microbiome and ferroptosis in degenerative diseases. Ferroptosis is characterized by three key hallmarks: iron overload, redox imbalance, and lipid peroxidation. In the context of degenerative diseases, the gut microbiome and its metabolites regulate ferroptosis-related pathways, thereby influencing disease progression. Created in https://BioRender.com
